Organism: Mus musculus
Source: miRTarBase
Content: experimentally tested microRNA to target interactions; genes are those of the organism named

Weak evidence from HITS-CLIP聽, PMID 24038734 (1):
Slc35e2

microRNA: hsa-miR-30b-3p
